Acetaminophen Metabolism Pathway
Source: PathBank, through Pathway Commons. Organism: Homo sapiens.
These relations were computed from reaction records, so a cited paper may support only one of the underlying steps.

Network:
glutathione is consumed under control of GSTP1 [PMID 7826396, 8886613, 9877184]; GSTT1 [PMID 14727918].
UDP-alpha-D-glucuronic acid is consumed under control of DNAJB11, ERP29, HSPA5, PDIA2, PDIA4, PDIA6, PPIB, SDF2L1, UGT1A1, UGT1A6, UGT1A9, UGT2B15.
3'-phospho-5'-adenylyl sulfate is consumed under control of SULT1A1, SULT1A3 [PMID 11425650]; SULT1A2, SULT1A4, SULT1E1, SULT2A1.
N-acetyl-1,4-benzoquinone imine is consumed under control of GSTP1 [PMID 8182750, 8203914, 8331657, 8431482, 9551553, 9839448 and 17 more]; GSTT1 [PMID 8182750, 8203914, 8331657, 8431482, 9551553, 9839448 and 15 more].
paracetamol is consumed under control of CYP1A2 [PMID 10811468, 20566340]; CYP2A6 [PMID 10741631, 20566340]; CYP2D6 [PMID 10741631]; CYP2E1 [PMID 10741631, 12464242, 15576447, 19002106, 20423716, 20566340 and 1 more]; CYP3A4 [PMID 19460945, 20566340, 33259822]; DNAJB11, ERP29, HSPA5, PDIA2, PDIA4, PDIA6, PPIB, SDF2L1, SULT1A1, SULT1A2, SULT1A3, SULT1A4, SULT1E1, SULT2A1; UGT1A1 [PMID 8687483, 16258079, 17898154]; UGT1A6 [PMID 8687483, 11186135, 11903872, 15761113, 16023900, 16258079 and 1 more]; UGT1A9 [PMID 8687483, 16023900, 16258079, 17898154]; UGT2B15 [PMID 8687483, 16258079].
Each of glutathione, N-acetyl-1,4-benzoquinone imine is used to produce Acetaminophen cystein.
UDP-alpha-D-glucuronic acid is used to produce UDP, acetaminophen O-beta-D-glucosiduronic acid.
3'-phospho-5'-adenylyl sulfate is used to produce adenosine 3',5'-bismonophosphate, paracetamol sulfate.
paracetamol is used to produce UDP [PMID 8687483, 16258079]; acetaminophen O-beta-D-glucosiduronic acid, adenosine 3',5'-bismonophosphate, paracetamol sulfate; N-acetyl-1,4-benzoquinone imine [PMID 10741631].
Each of CYP1A2, CYP3A4 controls production of N-acetyl-1,4-benzoquinone imine [PMID 24552538, 24661219].
CYP2A6 controls production of N-acetyl-1,4-benzoquinone imine [PMID 10741631].
CYP2D6 controls production of N-acetyl-1,4-benzoquinone imine [PMID 10741631, 24552538, 24661219].
CYP2E1 controls production of N-acetyl-1,4-benzoquinone imine [PMID 10741631, 20166895, 20404090, 20566340, 24552538, 24661219].
Each of DNAJB11, ERP29, HSPA5, PDIA2, PDIA4, PDIA6, PPIB, SDF2L1 controls production of UDP, acetaminophen O-beta-D-glucosiduronic acid.
Each of GSTP1, GSTT1 controls production of Acetaminophen cystein.
SULT1A1 controls production of adenosine 3',5'-bismonophosphate; paracetamol sulfate [PMID 6950087, 10503886, 12372849, 18232020, 26049587, 26067475].
SULT1A2 controls production of adenosine 3',5'-bismonophosphate, paracetamol sulfate.
Each of SULT1A3, SULT1A4, SULT1E1, SULT2A1 controls production of adenosine 3',5'-bismonophosphate; paracetamol sulfate [PMID 6950087, 18232020, 26049587, 26067475].
UGT1A1 controls production of UDP [PMID 1339448, 3082969, 4639028, 6654901, 6796486, 8027054 and 2 more]; acetaminophen O-beta-D-glucosiduronic acid.
UGT1A6 controls production of UDP [PMID 3705620, 8687483, 16258079, 17482904]; acetaminophen O-beta-D-glucosiduronic acid.
UGT1A9 controls production of UDP [PMID 8687483, 12433823, 14570768, 15135306, 16258079]; acetaminophen O-beta-D-glucosiduronic acid.
UGT2B15 controls production of UDP [PMID 8687483, 16258079]; acetaminophen O-beta-D-glucosiduronic acid.
glutathione reacts with N-acetyl-1,4-benzoquinone imine [PMID 3372534, 8703034, 8812420, 9278457, 11904223].
Each of UDP-alpha-D-glucuronic acid, 3'-phospho-5'-adenylyl sulfate reacts with paracetamol.
Found in complexes with one another: DNAJB11, ERP29, HSPA5, PDIA2, PDIA4, PDIA6, PPIB, SDF2L1, UGT1A1.

Genes (25): CYP1A2, CYP2A6, CYP2D6, CYP2E1, CYP3A4, DNAJB11, ERP29, GSTP1, GSTT1, HSPA5, PDIA2, PDIA4, PDIA6, PPIB, SDF2L1, SULT1A1, SULT1A2, SULT1A3, SULT1A4, SULT1E1, SULT2A1, UGT1A1, UGT1A6, UGT1A9, UGT2B15
Small molecules (10): 3'-phospho-5'-adenylyl sulfate; Acetaminophen cystein; N-acetyl-1,4-benzoquinone imine; UDP; UDP-alpha-D-glucuronic acid; acetaminophen O-beta-D-glucosiduronic acid; adenosine 3',5'-bismonophosphate; glutathione; paracetamol; paracetamol sulfate